Curated chemical-gene interactions, Comparative Toxicogenomics Database
Organism: Anisakis simplex

Effects on cell and tissue processes:
- the compound results in decreased trehalose-phosphatase activity (PMID 29170085)

Compound: Levamisole (MeSH D007978)
